Pathway figure: Targeting EGFR Co-dependent Signaling Pathways in Glioblastoma
Paper: Targeting EGFR Co-dependent Signaling Pathways in Glioblastoma. Feng Liu, et al. Wiley Interdiscip Rev Syst Biol Med. ;10(1):10.1002/wsbm.1398. PMC5732032, F1
Candidate Homo sapiens genes, from OCR of the figure and alias matching: EGFR, PTEN, SRC, MTOR
Candidate Mus musculus genes, from OCR of the figure and alias matching: Egfr, Pten, Src, ras, Mtor

Caption: The membrane-bound EGFR can activate three major branches of protein kinase pathway, leading to profound changes in both the cytoplasm and the nucleus to influence cellular phenotype at tissue and organismal levels.
